# zinc finger protein ZIC 3
KEGG ortholog K18487
Symbol: ZIC3

## Pathways
* Signaling pathways regulating pluripotency of stem cells (map04550)

## Diseases
* Heterotaxy (H00632)
* VACTERL/VATER association (H01195)
* Congenital heart defects, multiple type (H02199)

## Functional classification
* KEGG Orthology (KO) > Brite Hierarchies > Protein families: genetic information processing > Transcription factors
* Transcription factors > Eukaryotic type > Zinc finger > Cys2His2 GLI-like

## Genes in model organisms
* Homo sapiens (human): ZIC3
* Mus musculus (house mouse): Zic3
* Rattus norvegicus (rat): Zic3
* Danio rerio (zebrafish): zic3

## References
* Grinberg I and Millen KJ. The ZIC gene family in development and disease. Clin Genet 67:290-6 (2005) doi:10.1111/j.1399-0004.2005.00418.x
